Relations of Homo sapiens SNRNP70 in PhosphoSitePlus, through Pathway Commons

SNRNP70 has its phosphorylation controlled by CDK2 [PMID 15144186, 15570572, 16674116, 17924679, 18212344, 18452278 and 48 more]; CLK1 [PMID 15144186, 15570572, 16674116, 17924679, 18212344, 18452278 and 48 more].